microRNA: hsa-miR-6894-5p
Species: Homo sapiens
Database: miRTarBase
Content: experimentally tested microRNA to target interactions; genes are those of the organism named

Weak evidence from HITS-CLIP, PMID 19536157 (1):
- WRN (WRN RecQ like helicase)

Weak evidence from HITS-CLIP, PMID 23313552 (9):
SFT2D2, SLC27A1, PARP2, XPO6, NEGR1, MICOS10, GEMIN4, PDP2, DENR

Weak evidence from HITS-CLIP, PMID 23706177 (4):
- COX6B1 (cytochrome c oxidase subunit 6B1)
- PRIM2 (DNA primase subunit 2)
- RFC2 (replication factor C subunit 2)
- STAT2 (signal transducer and activator of transcription 2)

Weak evidence from HITS-CLIP, PMID 23824327 (12):
- TRIM65 (tripartite motif containing 65)
- CDK12 (cyclin dependent kinase 12)
- BRIX1 (biogenesis of ribosomes BRX1)
- RRM2 (ribonucleotide reductase regulatory subunit M2)
- ZNF623 (zinc finger protein 623)
- GCNT4 (glucosaminyl (N-acetyl) transferase 4)
- PIP4K2A (phosphatidylinositol-5-phosphate 4-kinase type 2 alpha)
- TMTC1 (transmembrane O-mannosyltransferase targeting cadherins 1)
- POLG (DNA polymerase gamma, catalytic subunit)
- GABRB2 (gamma-aminobutyric acid type A receptor subunit beta2)
- KLK2 (kallikrein related peptidase 2)
- LHX4 (LIM homeobox 4)

Weak evidence from PAR-CLIP, PMID 20371350 (17):
CSF1, DBNDD2, DNAH10OS, FN3K, GCFC2, GPRC5C, GRWD1, HIPK1, MEX3A, NKAP, PEG10, RAB6C, RUNX3, SAMD4B, SUSD1, VASN, ZBTB37

Weak evidence from PAR-CLIP, PMID 21572407 (6):
AHCYL2, CCNG1, ITGA3, MTHFR, RAB34, TMEM138

Weak evidence from PAR-CLIP, PMID 22012620 (3):
SENP3 EDA2R RPRD2

Weak evidence from PAR-CLIP, PMID 22100165 (4):
LUZP1, SLC25A43, PLCG1, ZNF554

Weak evidence from PAR-CLIP, PMID 22291592 (1):
- PPP1R1C (protein phosphatase 1 regulatory inhibitor subunit 1C)

Weak evidence from PAR-CLIP, PMID 23446348 (14):
CDK2, EFCAB5, ESCO2, HACD2, IKZF3, MCM8, NIPAL3, PYCARD, RPL35A, RTL8A, SLC25A37, SUMF2, UBE2D3, ZNF529

Weak evidence from PAR-CLIP, PMID 23592263 (76):
VWA1, MPDU1, MSANTD2, GPRC5A, RFT1, SOX11, SLC35E3, NAA50, SMYD1, EGF, BACC1, HBP1, ZMAT5, DDX52, CALR, TTLL12, ATG13, BKGD, MFRP, METTL1, SGPP2, ZNF444, ZBTB45, TCEA3, TOMM20,
BICDL1, ERGIC2, CLPSL1, KLF2, TRAF1, CHAC1, HSD3B7, NUAK2, KLHDC8A, GPR107, MAT2A, ANKRD40, KCTD5, HMX1, MGAT5, ARHGDIA, ZNF527, ZNF17, CRISPLD2, SLC38A7, POC1A, MRPL18, APAF1, ADAR, UBN2,
KSR2, MTFMT, MAPK1, KIF5A, SUPT16H, ALDH3B1, ANK1, C1orf226, PPP2R5E, MTMR10, SMIM7, MRPL12, YWHAG, NOA1, TTLL1, CS, SLC25A28, RECK, SKIL, PACSIN1, EIF4EBP1, PDPR, DYRK3, GLYR1, MTDH,
ZNF689

Weak evidence from PAR-CLIP, PMID 26701625 (34):
- KDM2A (lysine demethylase 2A)
- ARL2 (ARF like GTPase 2)
- RPL13A (ribosomal protein L13a)
- HPCAL1 (hippocalcin like 1)
- RAB5B (RAB5B, member RAS oncogene family)
- NPLOC4 (NPL4 homolog, ubiquitin recognition factor)
- NDRG1 (N-myc downstream regulated 1)
- NAB2 (NGFI-A binding protein 2)
- PIP4K2C (phosphatidylinositol-5-phosphate 4-kinase type 2 gamma)
- CBL (Cbl proto-oncogene)
- KLHDC10 (kelch domain containing 10)
- CDK6 (cyclin dependent kinase 6)
- PKM (pyruvate kinase M1/2)
- PLCD3 (phospholipase C delta 3)
- COL1A1 (collagen type I alpha 1 chain)
- CLEC17A (C-type lectin domain containing 17A)
- GMEB2 (glucocorticoid modulatory element binding protein 2)
- NGFR (nerve growth factor receptor)
- IER3 (immediate early response 3)
- LMNB2 (lamin B2)
- WBP2 (WW domain binding protein 2)
- LASP1 (LIM and SH3 protein 1)
- DUSP4 (dual specificity phosphatase 4)
- MSI2 (musashi RNA binding protein 2)
- BCL2L1 (BCL2 like 1)
- ADGRE5 (adhesion G protein-coupled receptor E5)
- PLXNB1 (plexin B1)
- SOCS7 (suppressor of cytokine signaling 7)
- PPP1R18 (protein phosphatase 1 regulatory subunit 18)
- PHACTR4 (phosphatase and actin regulator 4)
- CHERP (calcium homeostasis endoplasmic reticulum protein)
- HIC2 (HIC ZBTB transcriptional repressor 2)
- HNRNPUL1 (heterogeneous nuclear ribonucleoprotein U like 1)
- ADAMTSL1 (ADAMTS like 1)

Weak evidence from PAR-CLIP, PMID 27292025 (7):
- GPR63 (G protein-coupled receptor 63)
- GRHL2 (grainyhead like transcription factor 2)
- LDLR (low density lipoprotein receptor)
- NBPF11 (NBPF member 11)
- PLEKHG2 (pleckstrin homology and RhoGEF domain containing G2)
- YPEL2 (yippee like 2)
- ZDHHC9 (zDHHC palmitoyltransferase 9)
